TRMT112: pathway-derived functional interactions
Reactome functional interaction network. Organism: Homo sapiens.

- TRMT112 acts on [catalysis] ETF1, GSPT1, GSPT2.
- TRMT112 is functionally linked, without direction, to [same complex] BUD23, N6AMT1, TRMT11.